Regulon: HcpR regulon
Species: Petrotoga mobilis SJ95
Database: RegPrecise 3
Biological process: Nitrosative stress response
Effector: Nitric oxide
Regulator family: CRP
Regulator locus tag: Pmob_1162
Regulog: HcpR - Thermotogales
Regulator type: Transcription factor
Regulation mode: activator
Size: 2 genes in 2 operons
Method: comparative genomics reconstruction; positions are relative to the first gene's start codon

Regulated operons:
- hcp. Site: TGCGTAACATTTGTTACTGA at -132 (score 6.2). Genes: hcp (Pmob_1163): Hydroxylamine reductase (EC 1.7.-.-).
- hcpR. Site: TCAGTAACAAATGTTACGCA at -52 (score 6.2). Genes: hcpR (Pmob_1162): Transcriptional regulator HcpR, Crp/Fnr family.
